Cortisol synthesis and secretion
KEGG reference pathway map04927
Class: Organismal Systems > Endocrine system

Cortisol is the main endogenous glucocorticoid, which affects a plethora of physiological functions, e.g., lipid and glucose metabolism, metabolic homeostasis and adaptation to stress. Cortisol production is primarily regulated by corticotropin (ACTH) in zona fasciculata. The stimulatory effect of ACTH on cortisol synthesis depends on cAMP dependent signaling, but also involves membrane depolarization and increased cytosolic Ca2+. Each of cAMP and Ca2+ induces the expression of StAR, stimulating intramitochondrial cholesterol transfer, as well as the steroidogenic enzymes in the pathway from cholesterol to cortisol (e.g., CHE, CYP17A1, CYP11B1).

Interactions and regulation:
Key: -> activation, -| inhibition, => induced expression, =| repressed expression, --- binding, -+- dissociation, ..> indirect effect, -/- lost interaction, ... state change.
MC2R --- MRAP
POMC -> MC2R
MC2R -> GNAS
GNAS -> ADCY1 group (ADCY1, ADCY2, ADCY3, ADCY4, ADCY5, ADCY6, ADCY7, ADCY8, ADCY9)
ADCY1 group -> 3',5'-Cyclic AMP
3',5'-Cyclic AMP -> PKA
PKA -| KCNK2
PKA -> NR5A1; NR4A1; SP1; PBX1; CREB1 group (CREB1, ATF2, ATF4, CREB3, CREB5, ATF6B)
NR5A1 => CYP11B1; CYP17A; STAR; NCEH1
KCNK2 -> CACNA1G/CACNA1H/CACNA1I (indirect effect)
CREB1 group => STAR; CYP11B1; CYP17A; NCEH1
PBX1 => CYP11B1; CYP17A; STAR; NCEH1
SP1 => CYP11B1; CYP17A; STAR; NCEH1
NR4A1 => CYP11B1; CYP17A; STAR; NCEH1
AGT -> AGTR1
AGTR1 -> GNAQ/GNA11
GNAQ/GNA11 -> PLCB
GNAQ/GNA11 -| KCNK2 (indirect effect)
PLCB -> D-myo-Inositol 1,4,5-trisphosphate
D-myo-Inositol 1,4,5-trisphosphate -> ITPR1/ITPR2/ITPR3
NR0B1 -| NR5A1
Calcium cation -| KCNK2

Orthologs on the map:
3beta-hydroxy-Delta5-steroid dehydrogenase / steroid Delta-isomerase (HSD3B, K00070) [EC 1.1.1.145, 5.3.3.1]: human HSD3B1, HSD3B2
steroid 11beta-monooxygenase (CYP11B1, K00497) [EC 1.14.15.4]: human CYP11B1
cholesterol monooxygenase (side-chain-cleaving) (CYP11A, K00498) [EC 1.14.15.6]: human CYP11A1
steroid 17alpha-monooxygenase / 17alpha-hydroxyprogesterone deacetylase (CYP17A, K00512) [EC 1.14.14.19, 1.14.14.32]: human CYP17A1
steroid 21-monooxygenase (CYP21A, K00513) [EC 1.14.14.16]: human CYP21A2
angiotensin II receptor type 1 (AGTR1, K04166): human AGTR1
melanocortin 2 receptor (MC2R, K04200): human MC2R
protein kinase A (PKA, K04345) [EC 2.7.11.11]: human PRKACA, PRKACB, PRKACG, PRKX; budding yeast TPK1, TPK3, TPK2
cyclic AMP-dependent transcription factor ATF-4 (ATF4, CREB2, K04374): human ATF4
cyclic AMP-dependent transcription factor ATF-2 (ATF2, CREBP1, K04450): human ATF2
nuclear receptor subfamily 4 group A member 1 (NR4A1, HMR, K04465): human NR4A1
guanine nucleotide-binding protein G(s) subunit alpha (GNAS, K04632): human GNAS
guanine nucleotide-binding protein G(q) subunit alpha (GNAQ, K04634): human GNAQ
guanine nucleotide-binding protein subunit alpha-11 (GNA11, K04635): human GNA11
transcription factor Sp1 (SP1, K04684): human SP1
voltage-dependent calcium channel L type alpha-1C (CACNA1C, CAV1.2, K04850): human CACNA1C
voltage-dependent calcium channel L type alpha-1D (CACNA1D, CAV1.3, K04851): human CACNA1D
voltage-dependent calcium channel L type alpha-1F (CACNA1F, CAV1.4, K04853): human CACNA1F
voltage-dependent calcium channel T type alpha-1G (CACNA1G, CAV3.1, K04854): human CACNA1G
voltage-dependent calcium channel T type alpha-1H (CACNA1H, CAV3.2, K04855): human CACNA1H
voltage-dependent calcium channel T type alpha-1I (CACNA1I, CAV3.3, K04856): human CACNA1I
voltage-dependent calcium channel L type alpha-1S (CACNA1S, CAV1.1, K04857): human CACNA1S
potassium voltage-gated channel Shaker-related subfamily A member 4 (KCNA4, KV1.4, K04877): human KCNA4
potassium channel subfamily K member 2 (KCNK2, K2P2.1, K04913): human KCNK2
potassium channel subfamily K member 3 (KCNK3, K2P3.1, K04914): human KCNK3
inositol 1,4,5-triphosphate receptor type 1 (ITPR1, K04958): human ITPR1
inositol 1,4,5-triphosphate receptor type 2 (ITPR2, K04959): human ITPR2
inositol 1,4,5-triphosphate receptor type 3 (ITPR3, K04960): human ITPR3
proopiomelanocortin (POMC, K05228): human POMC
phosphatidylinositol phospholipase C, beta (PLCB, K05858) [EC 3.1.4.11]: human PLCB1, PLCB2, PLCB3, PLCB4
cyclic AMP-responsive element-binding protein 1 (CREB1, K05870): human CREB1
adenylate cyclase 1 (ADCY1, K08041) [EC 4.6.1.1]: human ADCY1
adenylate cyclase 2 (ADCY2, K08042) [EC 4.6.1.1]: human ADCY2
adenylate cyclase 3 (ADCY3, K08043) [EC 4.6.1.1]: human ADCY3
adenylate cyclase 4 (ADCY4, K08044) [EC 4.6.1.1]: human ADCY4
adenylate cyclase 5 (ADCY5, K08045) [EC 4.6.1.1]: human ADCY5
adenylate cyclase 6 (ADCY6, K08046) [EC 4.6.1.1]: human ADCY6
adenylate cyclase 7 (ADCY7, K08047) [EC 4.6.1.1]: human ADCY7
adenylate cyclase 8 (ADCY8, K08048) [EC 4.6.1.1]: human ADCY8
adenylate cyclase 9 (ADCY9, K08049) [EC 4.6.1.1]: human ADCY9
steroidogenic factor 1 (NR5A1, SF1, K08560): human NR5A1
nuclear receptor subfamily 0 group B member 1 (NR0B1, DAX1, K08562): human NR0B1
cyclic AMP-responsive element-binding protein 5 (CREB5, CREBPA, K09047): human CREB5
cyclic AMP-responsive element-binding protein 3 (CREB3, K09048): human CREB3, CREB3L4, CREB3L2, CREB3L3, CREB3L1
cyclic AMP-dependent transcription factor ATF-6 beta (ATF6B, CREBL1, K09049): human ATF6B
pre-B-cell leukemia transcription factor 1 (PBX1, K09355): human PBX1
angiotensinogen (AGT, SERPINA8, K09821): human AGT
low-density lipoprotein receptor (LDLR, K12473): human LDLR
scavenger receptor class B, member 1 (SCARB1, K13885): human SCARB1
neutral cholesterol ester hydrolase 1 (NCEH1, AADACL1, K14349) [EC 3.1.1.-]: human NCEH1
calcium release-activated calcium channel protein 1 (ORAI1, K16056): human ORAI1
steroidogenic acute regulatory protein, mitochondrial (STAR, K16931): human STAR
high affinity cAMP-specific and IBMX-insensitive 3',5'-cyclic phosphodiesterase 8 (PDE8, K18437) [EC 3.1.4.53]: human PDE8A, PDE8B
melanocortin-2 receptor accessory protein (MRAP, K22398): human MRAP

Compounds:
AMP (C00020)
Calcium cation (C00076)
Cholesterol (C00187)
Potassium cation (C00238)
Progesterone (C00410)
3',5'-Cyclic AMP (C00575)
Cortisol (C00735)
17alpha-Hydroxyprogesterone (C01176)
D-myo-Inositol 1,4,5-trisphosphate (C01245)
Pregnenolone (C01953)
17alpha-Hydroxypregnenolone (C05138)
11-Deoxycortisol (C05488)

Network elements (human):
ACTH-cortisol signaling pathway (N00297)
SF-1-mediated transcription (N00306)

Related pathways:
Steroid hormone biosynthesis (map00140)
Calcium signaling pathway (map04020)
cAMP signaling pathway (map04024)
Aldosterone-regulated sodium reabsorption (map04960)

Cross-references:
GO: 0043400

References:
Gallo-Payet N and Battista MC. Steroidogenesis-adrenal cell signal transduction. Compr Physiol 4:889-964 (2014) doi:10.1002/cphy.c130050
Enyeart JJ. Biochemical and Ionic signaling mechanisms for ACTH-stimulated cortisol production. Vitam Horm 70:265-79 (2005) doi:10.1016/S0083-6729(05)70008-X
Bandulik S et al. Two-pore domain potassium channels in the adrenal cortex. Pflugers Arch 467:1027-42 (2015) doi:10.1007/s00424-014-1628-6
Liu H et al. Angiotensin II inhibits native bTREK-1 K+ channels through a PLC-, kinase C-, and PIP2-independent pathway requiring ATP hydrolysis. Am J Physiol Cell Physiol 293:C682-95 (2007) doi:10.1152/ajpcell.00087.2007
Enyeart JJ et al. Angiotensin II inhibits bTREK-1 K+ channels in adrenocortical cells by separate Ca2+- and ATP hydrolysis-dependent mechanisms. J Biol Chem 280:30814-28 (2005) doi:10.1074/jbc.M504283200
Shen WJ et al. ACTH Regulation of Adrenal SR-B1. Front Endocrinol (Lausanne) 7:42 (2016) doi:10.3389/fendo.2016.00042
Ruggiero C and Lalli E. Impact of ACTH Signaling on Transcriptional Regulation of Steroidogenic Genes. Front Endocrinol (Lausanne) 7:24 (2016) doi:10.3389/fendo.2016.00024
Margioris AN and Tsatsanis C. ACTH Action on the Adrenals Endotext (2000)
Spiga F and Lightman SL. Dynamics of adrenal glucocorticoid steroidogenesis in health and disease. Mol Cell Endocrinol 408:227-34 (2015) doi:10.1016/j.mce.2015.02.005
Tsai LC and Beavo JA. The roles of cyclic nucleotide phosphodiesterases (PDEs) in steroidogenesis. Curr Opin Pharmacol 11:670-5 (2011) doi:10.1016/j.coph.2011.09.003
Odermatt A et al. Disruption of steroidogenesis: Cell models for mechanistic investigations and as screening tools. J Steroid Biochem Mol Biol 158:9-21 (2016) doi:10.1016/j.jsbmb.2016.01.009
Manna PR et al. Role of the steroidogenic acute regulatory protein in health and disease. Endocrine 51:7-21 (2016) doi:10.1007/s12020-015-0715-6
Jackson DS et al. Melanocortin receptor accessory proteins in adrenal disease and obesity. Front Neurosci 9:213 (2015) doi:10.3389/fnins.2015.00213
Cerda-Reverter JM et al. Involvement of melanocortin receptor accessory proteins (MRAPs) in the function of melanocortin receptors. Gen Comp Endocrinol 188:133-6 (2013) doi:10.1016/j.ygcen.2013.01.017
Enyeart JJ and Enyeart JA. Ca2+ and K+ channels of normal human adrenal zona fasciculata cells: properties and modulation by ACTH and AngII. J Gen Physiol 142:137-55 (2013) doi:10.1085/jgp.201310964
Midzak A and Papadopoulos V. Adrenal Mitochondria and Steroidogenesis: From Individual Proteins to Functional Protein Assemblies. Front Endocrinol (Lausanne) 7:106 (2016) doi:10.3389/fendo.2016.00106
Calebiro D et al. cAMP signaling in cortisol-producing adrenal adenoma. Eur J Endocrinol 173:M99-106 (2015) doi:10.1530/EJE-15-0353
Turcu AF and Auchus RJ. Adrenal steroidogenesis and congenital adrenal hyperplasia. Endocrinol Metab Clin North Am 44:275-96 (2015) doi:10.1016/j.ecl.2015.02.002
PubMed ids linked to this entry: 15727807, 15994319, 17494631, 21962440, 23410915, 23858003, 24944026, 25339223, 25662280, 25905342, 26038201, 26113808, 26139209, 26271515, 26807866, 27065945, 27242666, 27524977
